7-N-(2-oxoethyl)guanine
Rattus norvegicus, Comparative Toxicogenomics Database, MeSH C032220

Effects on cell and tissue processes:
- [2-cyanoethylene oxide results in increased DNA modification] which results in increased abundance of 7-N-(2-oxoethyl)guanine, in Cell-Free System (PMID 32529823)
